FeMo cofactor biosynthesis

Organisms with evidence: Saccharomyces cerevisiae, Azotobacter vinelandii, Thermus thermophilus, Klebsiella pneumoniae, Methanocaldococcus jannaschii
Source: MetaCyc
The source copy stores no step order; order and directions below are inferred from shared metabolites.

Reactions in order:
1. 2-oxoglutarate + H2O + acetyl-CoA <=> H+ + (2R)-homocitrate + coenzyme A (EC 2.3.3.14; HOMOCITRATE-SYNTHASE-RXN)
   enzyme: homocitrate synthase [Saccharomyces cerevisiae], encoded by LYS21 (YDL131W); located in nuclear lumen
   enzyme: homocitrate synthase [Azotobacter vinelandii], encoded by nifV (P05342)
   enzyme: homocitrate synthase [Saccharomyces cerevisiae], encoded by LYS20 (YDL182W)
   enzyme: homocitrate synthase [Thermus thermophilus], encoded by hcs (TT_C1550); inhibited by L-arginine, L-lysine, S-(2-aminoethyl)-L-cysteine
   enzyme: homocitrate synthase, gene not recorded
   enzyme: (R)-homocitrate synthase, gene not recorded
   enzyme: homocitrate synthase [Klebsiella pneumoniae], encoded by nifV
   enzyme: homocitrate synthase [Methanocaldococcus jannaschii], encoded by aksA
2. (2R)-homocitrate + a NifEN protein complex containing an L-cluster + a NifQ protein with a [Mo-Fe-S] cluster + ATP => a NifEN protein complex containing an M-cluster + an apo NifQ protein + ADP + phosphate + H2O (RXN-17059)
   enzyme: M-cluster molybdenum/homocitrate transferase [Azotobacter vinelandii], encoded by nifH (P00459)
   enzyme: molybdenum chelatase [Azotobacter vinelandii], encoded by nifQ (P11068)
   follows step 4
3. a NifEN protein complex containing an M-cluster + a NifDK protein complex => a NifDK protein containing an M-cluster + a NifEN protein complex (RXN-17060)
   no enzyme is linked to this step in the database
4. a NifB protein with an L-cluster + a NifEN protein complex => a NifEN protein complex containing an L-cluster + a NifB protein (RXN-17026)
   enzyme: NifEN scaffold protein [Azotobacter vinelandii], encoded by nifN (P10336) + nifE (P08293)
   follows step 6
5. 2 [4Fe-4S] iron-sulfur cluster + a NifB protein => a NifB protein with a K-cluster (RXN-17027)
   no enzyme is linked to this step in the database
6. 2 S-adenosyl-L-methionine + a NifB protein with a K-cluster + a sulfurated [sulfur carrier] + an oxidized ferredoxin [iron-sulfur] cluster => a NifB protein with an L-cluster + S-adenosyl-L-homocysteine + 5'-deoxyadenosine + L-methionine + an unsulfurated [sulfur carrier] + 3 H+ + a reduced ferredoxin [iron-sulfur] cluster (RXN-17025)
   enzyme: L-cluster synthase [Azotobacter vinelandii], encoded by nifB (P11067); cofactors: a [4Fe-4S] iron-sulfur cluster

Genes (10): LYS21, nifV, LYS20, hcs, aksA, nifH, nifQ, nifN, nifE, nifB

Identifier: PWY-7710
Synonyms: cluster-M biosynthesis; FeMoco biosynthesis
Pathway class: Molybdenum-Containing Cofactor Biosynthesis
Expected taxonomic range: Bacteria; Archaea
